Relations of Homo sapiens IDH3G in KEGG, through Pathway Commons
Pathway Commons derived these pairs by rule from the database's reactions. Any PMIDs belong to those reactions, and may not test the pair.

IDH3G catalyses a step that follows the step catalysed by NIT2.
IDH3G catalyses a step that precedes the step catalysed by BBOX1; L2HGDH; PLOD1; PLOD2; PLOD3; TMLHE [PMID 4336621, 11431483, 14555658, 15754339, 16737955, 17432878 and 3 more].